Pathway: L-lysine biosynthesis via DAP pathway
Organism: Anaeromyxobacter sp. (strain K)

Class: Amino-acid biosynthesis

Sub-pathway: (S)-tetrahydrodipicolinate from L-aspartate
Step 3 of 4: 4-hydroxy-tetrahydrodipicolinate synthase, gene dapA (AnaeK_4192), UniProt B4UHY1, EC 4.3.3.7
  L-aspartate 4-semialdehyde + pyruvate = (2S,4S)-4-hydroxy-2,3,4,5-tetrahydrodipicolinate + H2O + H(+) [RHEA:34171]
  Location: Cytoplasm
  Evidence for the pathway: by sequence model
Step 4 of 4: 4-hydroxy-tetrahydrodipicolinate reductase, gene dapB (AnaeK_4191), UniProt B4UHF2, EC 1.17.1.8
  (S)-2,3,4,5-tetrahydrodipicolinate + NAD(+) + H2O = (2S,4S)-4-hydroxy-2,3,4,5-tetrahydrodipicolinate + NADH + H(+) [RHEA:35323]
  (S)-2,3,4,5-tetrahydrodipicolinate + NADP(+) + H2O = (2S,4S)-4-hydroxy-2,3,4,5-tetrahydrodipicolinate + NADPH + H(+) [RHEA:35331]
  Location: Cytoplasm
  Function: Catalyzes the conversion of 4-hydroxy-tetrahydrodipicolinate (HTPA) to tetrahydrodipicolinate.
  Evidence for the pathway: by sequence model
